L-Rhamnose-rhamnogalacturonan (cpd27370) in ModelSEED biochemistry

formula C6H11O5R, charge 0; SMILES *O[C@@H]1O[C@@H](C)[C@H](O)[C@@H](O)[C@H]1O

Synonyms: alpha-L-rhamnose-[rhamnogalacturonan I oligosaccharide]

MetaCyc L-Rhamnose-rhamnogalacturonan

Formed in:
- H2O + Rhamnogalacturonans-I <=> L-Rhamnose-rhamnogalacturonan + Rhamnogalacturonan-D-galacturonate (rxn22498, EC 3.2.1.171)
- H2O + D-galacturonate-rhamnogalacturonan <=> galacturonate + L-Rhamnose-rhamnogalacturonan (rxn22502, EC 3.2.1.173)
- UDP-L-rhamnose + D-galacturonate-rhamnogalacturonan <=> UDP + L-Rhamnose-rhamnogalacturonan (rxn46769, EC 2.4.1.351)
Consumed in:
- H2O + L-Rhamnose-rhamnogalacturonan <=> beta-L-Rhamnose + D-galacturonate-rhamnogalacturonan (rxn22503, EC 3.2.1.174)